Organism: Homo sapiens
Source: UniProt family, family

Members (10):
1. ANAPC2, CACUL1, CUL1, CUL2, CUL3, CUL4A, CUL4B, CUL5, CUL7, CUL9

Category: Cullin